Organism: Streptomyces sp

Member: 5'-C-glycyluridine monooxygenase-decarboxylase, gene cap15, UniProt E1CG36, EC 1.-.-.-
  (5'S,6'R)-C-glycyluridine + O2 => uridine-5'-carboxamide + CO2 + H2O [RHEA:77179] PMID:29343643
  Cofactors: pyridoxal 5'-phosphate
  Regulation: Activity is dependent on phosphate.
  Function: Monooxygenase-decarboxylase involved in the biosynthesis of the capuramycin-type nucleoside antibiotic A-503083 (PubMed:29343643). Catalyzes the oxidative decarboxylation of 5'-C-glycyluridine (GlyU) to uridine-5'-carboxamide (CarU) (PubMed:29343643). Is stereospecific for the (5'S,6'R)-diastereomer of GlyU (PubMed:29343643). Directly incorporates a single oxygen atom from O(2) into the product CarU (PubMed:29343643).
  Evidence for the pathway: curator inference (PMID:29343643)
Member: L-threonine:uridine-5'-aldehyde transaldolase, gene capH, UniProt E1CG38, EC 2.2.1.-
  uridine-5'-aldehyde + L-threonine => (5'S,6'S)-C-glycyluridine + acetaldehyde [RHEA:77183] PMID:29343643, PMID:25855790
  Cofactors: pyridoxal 5'-phosphate
  Evidence for the pathway: curator inference (PMID:25855790)
Member: dTDP-4-dehydro-6-deoxyglucose 3-epimerase, gene gerF, UniProt Q331R1, EC 5.1.3.27
  dTDP-4-dehydro-6-deoxy-alpha-D-glucose = dTDP-4-dehydro-6-deoxy-alpha-D-allose [RHEA:36971] PMID:17053005
  Evidence for the pathway: curator inference (PMID:15049360)
Member: L-threonine:uridine-5'-aldehyde transaldolase, gene lipK, UniProt D4QF24, EC 2.2.1.-
  uridine-5'-aldehyde + L-threonine => (5'S,6'S)-C-glycyluridine + acetaldehyde [RHEA:77183] PMID:23110675
  Cofactors: pyridoxal 5'-phosphate
  Evidence for the pathway: curator inference (PMID:20043306, PMID:23110675)
Member: Uridine-5'-phosphate dioxygenase, gene lipL, UniProt D4QF25, EC 1.14.11.49
  UMP + 2-oxoglutarate + O2 => uridine-5'-aldehyde + succinate + CO2 + phosphate [RHEA:46500] PMID:21216959, PMID:23034228
  Cofactors: Fe(2+)
  Regulation: Inhibited by several divalent cations, including Zn(2+).
  Function: Dioxygenase involved in the biosynthesis of the lipopeptidyl nucleoside antibiotic A-90289 (PubMed:21216959). Catalyzes the dephosphorylation and oxidation of UMP to generate uridine-5'-aldehyde, the first intermediate in the biosynthesis of A-90289 (PubMed:21216959).
  Evidence for the pathway: curator inference (PMID:20043306, PMID:21216959)
Member: Altemicidin L-isoleucyltransferase, gene sbzA, UniProt P0DY31, EC 2.3.2.39
  altemicidin + L-isoleucyl-tRNA(Ile) => SB-203207 + tRNA(Ile) + 2 H(+) [RHEA:82255] PMID:30643149
  Evidence for the pathway: experimental (PMID:30643149)
Member: (2S,3R)-3-methyl-L-phenylalanine:[peptidyl carrier-protein] ligase, gene sbzB, UniProt P0DY32, EC 2.3.1.-
  (2S,3R)-3-methyl-L-phenylalanine + holo-[peptidyl-carrier protein] + ATP => (3R)-3-methyl-L-phenylalanyl-[peptidyl carrier-protein] + AMP + diphosphate [RHEA:82303] PMID:30643149
  Evidence for the pathway: experimental (PMID:30643149)
Member: (2S,3R)-3-methyl-L-phenylalanyl-transferase, gene sbzC, UniProt P0DY33, EC 2.3.2.38
  SB-203207 + (3R)-3-methyl-L-phenylalanyl-[peptidyl carrier-protein] => SB-203208 + holo-[peptidyl-carrier protein] [RHEA:82299] PMID:30643149
  Evidence for the pathway: experimental (PMID:30643149)
Member: Demethylaltemicidin N-methyltransferase, gene sbzE, UniProt P0DY34, EC 2.1.1.-
  demethylaltemicidin + S-adenosyl-L-methionine => altemicidin + S-adenosyl-L-homocysteine + H(+) [RHEA:82403] PMID:34880494
  Function: Methyltransferase involved in the biosynthesis of the sulfonamide antibiotics altemicidin, SB-203207 and SB-203208 (PubMed:34880494). Catalyzes the conversion of demethylaltemicidin to altemicidin (PubMed:34880494).
  Evidence for the pathway: experimental (PMID:34880494)
Member: Didehydrodemethylaltemicidin reductase, gene sbzF, UniProt P0DY35, EC 1.5.98.-
  didehydrodemethylaltemicidin + reduced coenzyme F420-(gamma-L-Glu)(n) => demethylaltemicidin + oxidized coenzyme F420-(gamma-L-Glu)(n) + H(+) [RHEA:82399] PMID:34880494
  Function: Reductase involved in the biosynthesis of the sulfonamide antibiotics altemicidin, SB-203207 and SB-203208 (PubMed:34880494). Catalyzes the conversion of didehydrodemethylaltemicidin to demethylaltemicidin (PubMed:34880494).
  Evidence for the pathway: experimental (PMID:30643149, PMID:34880494)
Member: Acyl carrier protein SbzG, gene sbzG, UniProt P0DY36
  Cofactors: pantetheine 4'-phosphate
  Function: Acyl carrier protein involved in the biosynthesis of the sulfonamide antibiotics altemicidin, SB-203207 and SB-203208 (PubMed:30643149). In vitro, can accept 2-sulfamoylacetate from SbzL or (2S,3R)-3-methyl-L-phenylalanine from SbzB (PubMed:30643149). It can transfer 2-sulfamoylacetate to SbzI (PubMed:39738057).
  Evidence for the pathway: experimental (PMID:30643149)
Member: Probable epimerase SbzH, gene sbzH, UniProt P0DY37, EC 5.1.-.-
  Function: Involved in the biosynthesis of the sulfonamide antibiotics altemicidin, SB-203207 and SB-203208.
  Evidence for the pathway: experimental (PMID:30643149, PMID:34880494)
Member: 2-sulfamoylacetyl transferase, gene sbzI, UniProt P0DY45, EC 2.-.-.-
  2-sulfamoylacetyl-[peptidyl-carrier protein] + (4aR,6S,7R)-2-(adenosyl(5')diphospho(5)ribosyl)-6-hydroxy-7-amino-4-carbamoyl-4a,5,6,7-tetrahydro-2H-cyclopenta[c]pyridine-7-carboxylate => (4aR,6S,7R)-2-(adenosyl(5')diphospho(5)ribosyl)-6-hydroxy-7-acetamidosulfomoyl-4-carbamoyl-4a,5,6,7-tetrahydro-2H-cyclopenta[c]pyridine-7-carboxylate + holo-[peptidyl-carrier protein] + H(+) [RHEA:82375] PMID:34880494, PMID:39738057
  Evidence for the pathway: experimental (PMID:30643149, PMID:34880494)
Member: 2-oxoethane-1-sulfonamide dehydrogenase, gene sbzJ, UniProt P0DY46, EC 1.2.1.-
  2-oxoethane-1-sulfonamide + NAD(+) + H2O => 2-sulfamoylacetate + NADH + 2 H(+) [RHEA:85867] PMID:30643149
  Function: Dehydrogenase involved in the biosynthesis of the sulfonamide antibiotics altemicidin, SB-203207 and SB-203208 (PubMed:30643149). Catalyzes the conversion of 2-oxoethane-1-sulfonamide to 2-sulfamoylacetate (PubMed:30643149).
  Evidence for the pathway: experimental (PMID:30643149)
Member: Acyl carrier protein SbzK, gene sbzK, UniProt P0DY47
  Cofactors: pantetheine 4'-phosphate
  Function: Acyl carrier protein involved in the biosynthesis of the sulfonamide antibiotics altemicidin, SB-203207 and SB-203208 (PubMed:30643149). In vitro, can accept 2-sulfamoylacetate from SbzL or (2S,3R)-3-methyl-L-phenylalanine from SbzB (PubMed:30643149).
  Evidence for the pathway: experimental (PMID:30643149)
Member: 2-sulfamoylacetate:[peptidyl-carrier protein] ligase, gene sbzL, UniProt P0DY48, EC 6.2.1.-
  2-sulfamoylacetate + holo-[peptidyl-carrier protein] + ATP => 2-sulfamoylacetyl-[peptidyl-carrier protein] + AMP + diphosphate [RHEA:82367] PMID:30643149
  Function: Ligase involved in the biosynthesis of the sulfonamide antibiotics altemicidin, SB-203207 and SB-203208 (PubMed:30643149). Catalyzes the ATP-dependent loading of 2-sulfamoylacetate onto an acyl carrier protein (PubMed:30643149). Cannot use L-cysteine, L-cysteic acid or L-cysteine sulfinic acid (PubMed:30643149). Accepts both SbzG and SbzK as acyl carrier proteins (PubMed:30643149).
  Evidence for the pathway: experimental (PMID:30643149)
Member: 2-oxoethane-1-sulfonamide synthase, gene sbzM, UniProt P0DY49, EC 1.13.11.95
  L-cysteine + 2 O2 => 2-oxoethane-1-sulfonamide + CO2 + H2O [RHEA:81871] PMID:30643149
  L-cysteine + O2 => (Z)-2-aminoethene-1-SO-thioperoxol + CO2 + H2O [RHEA:82007] PMID:30643149
  (Z)-2-aminoethene-1-SO-thioperoxol + O2 => (Z)-2-aminoethene-1-sulfonate + H(+) [RHEA:82019] PMID:30643149
  (Z)-2-aminoethene-1-sulfonate + H(+) => 2-oxoethane-1-sulfonamide [RHEA:82023] PMID:30643149
  Cofactors: Fe(2+), Ni(2+)
  Function: Cupin dioxygenase involved in the biosynthesis of the sulfonamide antibiotics altemicidin, SB-203207 and SB-203208 (PubMed:30643149). Catalyzes the two-step oxidation and decarboxylation of L-cysteine to yield the reactive (Z)-2-aminoethene-1-sulfonate, and the subsequent intramolecular rearrangement of the amino group onto the sulfur atom generates 2-oxoethane-1-sulfonamide (2-sulfamoylacetic aldehyde) (PubMed:30643149).
  Evidence for the pathway: experimental (PMID:30643149)
Member: Altemicidin biosynthesis protein SbzN, gene sbzN, UniProt P0DY50
  Function: Involved in the biosynthesis of the sulfonamide antibiotics altemicidin, SB-203207 and SB-203208.
  Evidence for the pathway: experimental (PMID:30643149, PMID:34880494)
Member: Altemicidin biosynthesis protein SbzO, gene sbzO, UniProt P0DY51
  Function: Involved in the biosynthesis of the sulfonamide antibiotics altemicidin, SB-203207 and SB-203208.
  Evidence for the pathway: experimental (PMID:30643149, PMID:34880494)
Member: S-adenosyl-L-methionine:NAD(+) aminocarboxypropyltransferase, gene sbzP, UniProt P0DY52, EC 2.5.1.161
  S-adenosyl-L-methionine + NAD(+) => (4aR,7S)-2-(adenosyl(5')diphospho(5)ribosyl)-7-amino-4-carbamoyl-4a,5,6,7-tetrahydro-2H-cyclopenta[c]pyridine-7-carboxylate + S-methyl-5'-thioadenosine + 2 H(+) [RHEA:82307] PMID:34880494
  Cofactors: pyridoxal 5'-phosphate
  Evidence for the pathway: experimental (PMID:30643149, PMID:34880494)
Member: Altemicidin intermediate 1 C-2-hydroxylase, gene sbzQ, UniProt P0DY53, EC 1.14.11.-
  (4aR,7S)-2-(adenosyl(5')diphospho(5)ribosyl)-7-amino-4-carbamoyl-4a,5,6,7-tetrahydro-2H-cyclopenta[c]pyridine-7-carboxylate + 2-oxoglutarate + O2 => (4aR,6S,7R)-2-(adenosyl(5')diphospho(5)ribosyl)-6-hydroxy-7-amino-4-carbamoyl-4a,5,6,7-tetrahydro-2H-cyclopenta[c]pyridine-7-carboxylate + succinate + CO2 [RHEA:82371] PMID:34880494
  Evidence for the pathway: experimental (PMID:30643149, PMID:34880494)

Pathway: Antibiotic biosynthesis in Streptomyces sp.
